Candidate Homo sapiens genes, from OCR of the figure and alias matching: NUMB, FRAT1, CTNNB1, APC

Caption: Musashi1 (Msi1)-dependent activation of Wnt and Notch pathways as well as of proliferation in the intestinal progenitors. Msi1 is an indirect activator of the Notch pathway, acting as an inhibitor of Numb, a repressor of the Notch intracellular domain activity. By blocking the translation of Numb, Msi1 induces an increase of Notch intracellular domain, which translocates into the nucleus and acts as a cotranscription factor together with the CSL to activate Notch target genes, which are involved in the positive control of proliferation. Msi1 is also an indirect activator of Wnt, through multiple actions. It induces the decrease of the β-catenin-degradation complex proteins Apc and glycogen synthase kinase 3β (GSK). This action increases the levels of stabilized β-catenin, which migrates into the nucleus, complexes with the Tcf/Lef transcription factor, and induces the Wnt target genes, which are involved in the stimulation of cell proliferation. The Msi1 gene itself is a direct Wnt target. Finally, the cell cycle inhibitor p21 is one of the Msi1 RNA targets. As is the case for Numb, Msi1 induces p21 block of translation. This represents an additional mechanism by which Msi1 is a positive modulator of progenitor cell proliferation within the intestinal crypts. Solid lines and solid arrows indicate a direct regulation; dotted lines and dotted arrows indicate an indirect effect. NEC Notch extracellular domain, NIC Notch intracellular domain
Paper: The RNA-Binding Protein Musashi1: A Major Player in Intestinal Epithelium Renewal and Colon Cancer Development. Michelina Plateroti, et al. Curr Colorectal Cancer Rep. ;8(4):290-297. PMC3728701, Fig. 1
Pathway figure: Musashi1 (Msi1)-dependent activation of Wnt and Notch pathways as well as of proliferation in the intestinal progenitors
